Organism: Shewanella piezotolerans (strain WP3 / JCM 13877)

Member: Fatty acid oxidation complex subunit alpha, gene fadB (swp_0035), UniProt B8CH91, EC 4.2.1.17, 5.1.2.3, 5.3.3.8, 1.1.1.35
  a (3S)-3-hydroxyacyl-CoA + NAD(+) = a 3-oxoacyl-CoA + NADH + H(+) [RHEA:22432]
  a (3S)-3-hydroxyacyl-CoA = a (2E)-enoyl-CoA + H2O [RHEA:16105]
  a 4-saturated-(3S)-3-hydroxyacyl-CoA = a (3E)-enoyl-CoA + H2O [RHEA:20724]
  (3S)-3-hydroxybutanoyl-CoA = (3R)-3-hydroxybutanoyl-CoA [RHEA:21760]
  a (3Z)-enoyl-CoA = a 4-saturated (2E)-enoyl-CoA [RHEA:45900]
  a (3E)-enoyl-CoA = a 4-saturated (2E)-enoyl-CoA [RHEA:45228]
  Evidence for the pathway: by sequence model
Member: 3-ketoacyl-CoA thiolase, gene fadI (swp_3140), UniProt B8CPY7, EC 2.3.1.16
  an acyl-CoA + acetyl-CoA = a 3-oxoacyl-CoA + CoA [RHEA:21564]
  Location: Cytoplasm
  Evidence for the pathway: by sequence model

Pathway: fatty acid beta-oxidation (lipid metabolism) in Shewanella piezotolerans (strain WP3 / JCM 13877).
